Pathway figure: Molecular mechanism of soft-jet plasma-induced cancer cell apoptosis via the mitochondrial intrinsic pathway and extracellular signal-regulated kinase/mitogen-activated protein kinase (ERK/MAPK) activation []
Paper: Impact of ROS Generated by Chemical, Physical, and Plasma Techniques on Cancer Attenuation. Sarmistha Mitra, et al. Cancers (Basel). 2019 Jul;11(7):1030. PMC6678366, F4
Possible Homo sapiens genes, matched automatically to the figure's text: CAT, BAX, H2AX
